Organism: Arabidopsis thaliana
Source: PlantGSEA

Genes (52):
- ABCA2 (ATP-binding cassette A2)
- ABCA7 (ABC2 homolog 6)
- ABCB11 (P-glycoprotein 11)
- ABCB12 (P-glycoprotein 12)
- ABCB4 (ATP binding cassette subfamily B4)
- ABCC1 (multidrug resistance-associated protein 1)
- ABCC2 (multidrug resistance-associated protein 2)
- ABCC8 (multidrug resistance-associated protein 6)
- ABCG16 (ABC-2 type transporter family protein)
- ABCG40 (pleiotropic drug resistance 12)
- AER (alkenal reductase)
- AOX1D (alternative oxidase 1D)
- AT1G56300 (Chaperone DnaJ-domain superfamily protein)
- AT1G75280 (NmrA-like negative transcriptional regulator family protein)
- AT2G29500 (HSP20-like chaperones superfamily protein)
- AT3G13610 (2-oxoglutarate (2OG) and Fe(II)-dependent oxygenase superfamily protein)
- AT4G01870 (tolB protein-like protein)
- AT4G20860 (FAD-binding Berberine family protein)
- AT5G15870 (glycosyl hydrolase family 81 protein)
- AT5G16980 (Zinc-binding dehydrogenase family protein)
- AT5G16990 (Zinc-binding dehydrogenase family protein)
- AT5G17000 (Zinc-binding dehydrogenase family protein)
- AT5G37980 (Zinc-binding dehydrogenase family protein)
- CYP71B2 (cytochrome P450, family 71, subfamily B, polypeptide 2)
- CYP72A10 (cytochrome P450, family 72, subfamily A, polypeptide 10)
- CYP72A11 (cytochrome P450, family 72, subfamily A, polypeptide 11)
- CYP72A13 (cytochrome P450, family 72, subfamily A, polypeptide 13)
- CYP72A15 (cytochrome P450, family 72, subfamily A, polypeptide 15)
- CYP72A8 (cytochrome P450, family 72, subfamily A, polypeptide 8)
- CYP81D11 (Cytochrome P450 superfamily protein)
- CYP89A9 (cytochrome P450, family 87, subfamily A, polypeptide 9)
- ELI3-2 (cinnamyl alcohol dehydrogenase 8)
- GSTF8 (glutathione S-transferase phi 8)
- GSTU10 (glutathione S-transferase TAU 10)
- GSTU19 (glutathione S-transferase TAU 19)
- GSTU22 (glutathione S-transferase TAU 22)
- GSTU24 (glutathione S-transferase TAU 24)
- GSTU25 (glutathione S-transferase TAU 25)
- GSTU4 (glutathione S-transferase tau 4)
- GSTU7 (glutathione S-transferase tau 7)
- GT72B1 (UDP-Glycosyltransferase superfamily protein)
- HSF4 (heat shock factor 4)
- HSP60 (heat shock protein 60)
- HSP70 (heat shock protein 70)
- MLO12 (Seven transmembrane MLO family protein)
- OPR1 (12-oxophytodienoate reductase 1)
- OPR2 (12-oxophytodienoate reductase 2)
- RLP30 (receptor like protein 30)
- UGT73B2 (UDP-glucosyltransferase 73B2)
- UGT73B3 (UDP-glucosyl transferase 73B3)
- UGT75B1 (UDP-glucosyltransferase 75B1)
- UGT87A2 (UDP-Glycosyltransferase superfamily protein)

Gene list: MUELLER_PPA1-TREATMENT_UP
Upregulated by PPA1 Treatment (Table 1 PubmedID:18334669)
Collection: Literature
